Organism: Homo sapiens

Regulation collected from pathway and interaction resources:
- Binding partners, no direction known: RALBP1 [HINT, HuRI, IntAct; PMID 33961781, 32296183]

Intercellular roles and location: intracellular

Target: MSANTD4
Identifier: Q8NCY6
Protein name: Myb/SANT-like DNA-binding domain-containing protein 4